Caption: Melatonin biosynthesis in plants via genetic circuits. (a) The pathway of melatonin biosynthesis in plants includes key enzymes such as TDC, TPH (has not yet been identified in plants), SNAT, ASMT and COMT. Purple backgrounds indicate processes occurring in the cytoplasm, while green backgrounds indicate activities in chloroplasts. Dashed lines represent unconfirmed reactions. (b) Overview of the research process in this study, including Design‐Build‐Test‐Learn steps, which align with the principles of synthetic biology
Paper: Enhancing melatonin biosynthesis in crops through synthetic genetic circuits: A strategy for nutritional fortification in soybean and stress resistance in cotton. Yue Shi, et al. Plant Biotechnol J. 2025 Oct;23(10). PMC12483955, F1
Pathway figure: Melatonin biosynthesis in plants via genetic circuits
